SLIT2
Type: protein
Organism: Homo sapiens
Identifier: O94813
Protein name: Slit homolog 2 protein

Curated causal relations that act on it:
1. TET1 (Methylcytosine dioxygenase TET1) increases the expression of SLIT2 by transcriptional regulation.
  Evidence (PMID 27708339; Homo sapiens): Furthermore, TET1 catalytic domain possessed demethylase activity in cancer cells, being able to inhibit the CpG methylation of tumor suppressor gene (TSG) promoters and reactivate their expression, such as SLIT2, ZNF382 and HOXA9.